MNXR105396: Mitochondrial Carrier (MC)

Reaction: succinate (MNXM25) [side 1] + sulfite (MNXM726339) [side 2] = succinate (MNXM25) [side 2] + sulfite (MNXM726339) [side 1]
Mass and charge balanced. Transport between compartments.
Compounds:
- succinate (MNXM25; chebi:30031), C4H4O4, charge -2, SMILES O=C([O-])CCC(=O)[O-]
- sulfite (MNXM726339; chebi:17359), O3S, charge -2, SMILES O=S([O-])[O-]
EC numbers: 2.A.29.2.2

The same reaction in each source database:
- BiGG r0830 (Mitochondrial Carrier (MC)): Sulfite [cytosol] + Succinate [mitochondrion] = Succinate [cytosol] + Sulfite [mitochondrion]
- VMH r0830: Sulfite [mitochondrion] + Succinate [cytosol] => Sulfite [cytosol] + Succinate [mitochondrion]
